ywlD to ywlG operon
Bacillus subtilis 168, SubtiWiki

Genes in order:
1. ywlD (BSU_36940): putative Mn2+ efflux pump
2. ywlE (BSU_36930): protein arginine phosphatase
3. ywlF (BSU_36920): ribose-5-phosphate isomerase
4. ywlG (BSU_36910): unknown
